Relations of Homo sapiens CFAP20 in Comparative Toxicogenomics Database, through Pathway Commons
Gene-to-gene relations here were derived automatically, often by joining two papers through a shared chemical. They need not mean that one gene acts on the other.

CFAP20 has its state changed by AQP7 [PMID 11972053, 32406909]; AQP9 [PMID 11972053, 19341753, 32406909]; AS3MT [PMID 28537708, 32406909]; CTSL [PMID 23968587, 32406909]; GSTO1 [PMID 16930657, 32406909]; PNP [PMID 12928150, 19248796, 32406909]; SLCO1B1 [PMID 16479312, 32406909].
CFAP20 is affected by Licochalcone B [PMID 33647349]; N(alpha)-methyl-L-tryptophan [PMID 31054353]; all-trans-retinoic acid [PMID 33167477]; arsenite(3-) [PMID 32406909]; bisphenol A [PMID 31601247]; butanal [PMID 26079696]; cisplatin [PMID 27594783]; copper(II) sulfate [PMID 19549813]; coumestrol [PMID 19167446]; cyclosporin A [PMID 20106945]; doxorubicin [PMID 29803840]; fulvestrant [PMID 31601247]; menadione [PMID 20044591]; methyl methanesulfonate [PMID 23649840]; methylisothiazolinone [PMID 31629900]; nickel atom [PMID 23195993]; paracetamol [PMID 21420995, 22230336, 33387578]; sodium arsenite [PMID 34032870]; urethane [PMID 28818685]; valproic acid [PMID 20546886, 22083351].
CFAP20 is in a complex with G3BP1.